Malondialdehyde
Diopatra neapolitana, Comparative Toxicogenomics Database, MeSH D008315

Effects on cell and tissue processes:
- [sodium arsenate results in increased lipid oxidation] which results in increased abundance of Malondialdehyde, in Tissues (PMID 27349727)
